ModelSEED model template for Gram-negative bacteria, version 7. Each reaction is followed by the functional roles that bring it into a model.

D-mannose-6-phosphate <=> D-fructose-6-phosphate (rxn00559; conditional)
  requires: Mannose-6-phosphate isomerase (EC 5.3.1.8) OR Mannose-6-phosphate isomerase, class I (EC 5.3.1.8)
D-Arabinose5-phosphate <=> D-Ribulose5-phosphate (rxn01117; conditional)
  requires: Arabinose 5-phosphate isomerase (EC 5.3.1.13) OR D-arabinose 5-phosphate isomerase (EC 5.3.1.13)
UDP-glucose + inner core oligosaccharide lipid A <=> UDP + 4 H+ + glucosyl-inner core oligosaccharide lipid A (rxn08618; conditional)
  requires: UDP-glucose:(heptosyl) LPS alpha1,3-glucosyltransferase WaaG (EC 2.4.1.-)
UDP-glucose + glucosyl-inner core oligosaccharide lipid A <=> UDP + galactosyl-glucosyl-inner core oligosaccharide lipid A (rxn08583; conditional)
  requires: Lipopolysaccharide 1,6-galactosyltransferase (EC 2.4.1.-)
UDP-glucose + galactosyl-glucosyl-inner core oligosaccharide lipid A <=> UDP + glucosyl-galactosyl-glucosyl-inner core oligosaccharide lipid A (rxn08619; conditional)
  requires: UDP-glucose:(glucosyl)lipopolysaccharide alpha-1,3-glucosyltransferase WaaO (EC 2.4.1.-) OR Lipopolysaccharide 1,3-galactosyltransferase (EC 2.4.1.44)
UDP-glucose + glucosyl-galactosyl-glucosyl-inner core oligosaccharide lipid A <=> UDP + glucosyl-glucosyl-galactosyl-glucosyl-inner core oligosaccharide lipid A (rxn08620; conditional)
  requires: UDP-galactose:(galactosyl) LPS alpha1,2-galactosyltransferase WaaW (EC 2.4.1.-) OR UDP-glucose:(glucosyl)lipopolysaccharide alpha-1,2-glucosyltransferase (EC 2.4.1.58)
ADP-L-glycero-D-manno-heptose + glucosyl-glucosyl-galactosyl-glucosyl-inner core oligosaccharide lipid A <=> ADP + core oligosaccharide lipid A (rxn08713; conditional)
  requires: Lipopolysaccharide 1,2-N-acetylglucosaminetransferase (EC 2.4.1.56)
ATP + heptosyl-heptosyl-kdo2-lipidA => ADP + 4 H+ + phospho-heptosyl-heptosyl-kdo2-lipidA (rxn08708; conditional)
  requires: Lipopolysaccharide core biosynthesis protein WaaP (EC 2.7.-.-), heptosyl-I-kinase OR Lipopolysaccharide core heptose(I) kinase RfaP
ADP-L-glycero-D-manno-heptose + phospho-heptosyl-heptosyl-kdo2-lipidA <=> ADP + heptosyl-phospho-heptosyl-heptosyl-kdo2-lipidA (rxn08712; conditional)
  requires: Lipopolysaccharide heptosyltransferase III (EC 2.4.1.-) OR Lipopolysaccharide core heptosyltransferase III
ATP + heptosyl-phospho-heptosyl-heptosyl-kdo2-lipidA => ADP + H+ + phospho-heptosyl-phospho-heptosyl-heptosyl-kdo2-lipidA (rxn08709; conditional)
  requires: Lipopolysaccharide core biosynthesis protein RfaY OR Lipopolysaccharide core heptose(II) kinase RfaY
CMP-KDO + phospho-heptosyl-phospho-heptosyl-heptosyl-kdo2-lipidA <=> CMP + H+ + kdo-phospho-heptosyl-phospho-heptosyl-heptosyl-kdo2-lipidA (rxn08954; conditional)
  requires: Lipopolysaccharide core biosynthesis protein RfaZ
3 H+ + kdo2-lipid a + ADP-L-glycero-D-manno-heptose <=> ADP + heptosyl-kdo2-lipidA (rxn08710; conditional)
  requires: Lipopolysaccharide heptosyltransferase I (EC 2.4.1.-) OR Lipopolysaccharide core heptosyltransferase I
45 UDPglucuronate + 45 UDP-N-acetyl-D-galactosamine <=> 45 UDP + 45 UMP + teichuronic acid (GlcA+GalNac, 45 repeating unit) (rxn09996; conditional)
  requires: Putative teichuronic acid biosynthesis glycosyl transferase TuaH AND Teichuronic acid biosynthesis protein TuaF AND Putative teichuronic acid biosynthesis glycosyl transferase TuaC AND Putative N-acetylgalactosaminyl-diphosphoundecaprenol glucuronosyltransferase AND Teichuronic acid biosynthesis protein TuaB AND Teichuronic acid biosynthesis protein TuaE, putative secreted polysaccharide polymerase
45 ATP + 45 D-Alanine + Prenol-45n teichoic acid => 45 PPi + 45 AMP + 90 H+ + Prenol-45n teichoic acid-alanine substituted (rxn10191; conditional)
  requires: D-alanyl transfer protein DltB AND Poly(glycerophosphate chain) D-alanine transfer protein DltD AND D-alanine--poly(phosphoribitol) ligase subunit 2 (EC 6.1.1.13) AND D-alanine--poly(phosphoribitol) ligase subunit 1 (EC 6.1.1.13)
45 UDP-glucose + Prenol-45n teichoic acid <=> 45 UDP + Prenol-45n teichoic acid-glucose substituted (rxn10193; conditional)
  requires: Poly(glycerol-phosphate) alpha-glucosyltransferase (EC 2.4.1.52)
H2O + 30 UDP-glucose + 30 UDP-N-acetyl-D-galactosamine <=> 30 UDP + 30 H+ + 30 UMP + tcam (rxn10197; conditional)
  requires: Minor teichoic acid biosynthesis protein GgaB OR Minor teichoic acid biosynthesis protein GgaA
UDP-glucose + 1,2-Diacyl-sn-glycerol dihexadecanoyl <=> UDP + Monoglucosyl-1,2 dipalmitoylglycerol (rxn10280; conditional)
  requires: diglucosyldiacylglycerol synthase (LTA membrane anchor synthesis)
UDP-glucose + Monoglucosyl-1,2 dipalmitoylglycerol <=> UDP + Diglucosyl-1,2 dipalmitoylglycerol (rxn10271; conditional)
  requires: diglucosyldiacylglycerol synthase (LTA membrane anchor synthesis)
UDP-glucose + 1,2-Diacyl-sn-glycerol ditetradecanoyl <=> UDP + Monoglucosyl-1,2 dimyristoylglycerol (rxn10281; conditional)
  requires: diglucosyldiacylglycerol synthase (LTA membrane anchor synthesis)
UDP-glucose + Monoglucosyl-1,2 dimyristoylglycerol <=> UDP + Diglucosyl-1,2 dimyristoylglycerol (rxn10272; conditional)
  requires: diglucosyldiacylglycerol synthase (LTA membrane anchor synthesis)
UDP-glucose + 1,2-Diacyl-sn-glycerol dioctadecanoyl <=> UDP + Monoglucosyl-1,2 distearoylglycerol (rxn10282; conditional)
  requires: diglucosyldiacylglycerol synthase (LTA membrane anchor synthesis)
UDP-glucose + Monoglucosyl-1,2 distearoylglycerol <=> UDP + Diglucosyl-1,2 distearoylglycerol (rxn10273; conditional)
  requires: diglucosyldiacylglycerol synthase (LTA membrane anchor synthesis)
UDP-glucose + 1,2-Diisoheptadecanoyl-sn-glycerol <=> UDP + Monoglucosyl-1,2 diisoheptadecanoylglycerol (rxn10283; conditional)
  requires: diglucosyldiacylglycerol synthase (LTA membrane anchor synthesis)
UDP-glucose + Monoglucosyl-1,2 diisoheptadecanoylglycerol <=> UDP + Diglucosyl-1,2 diisoheptadecanoylglycerol (rxn10274; conditional)
  requires: diglucosyldiacylglycerol synthase (LTA membrane anchor synthesis)
UDP-glucose + 1,2-Dianteisoheptadecanoyl-sn-glycerol <=> UDP + Monoglucosyl-1,2 dianteisoheptadecanoylglycerol (rxn10284; conditional)
  requires: diglucosyldiacylglycerol synthase (LTA membrane anchor synthesis)
UDP-glucose + Monoglucosyl-1,2 dianteisoheptadecanoylglycerol <=> UDP + Diglucosyl-1,2 dianteisoheptadecanoylglycerol (rxn10275; conditional)
  requires: diglucosyldiacylglycerol synthase (LTA membrane anchor synthesis)
UDP-glucose + 1,2-Diisotetradecanoyl-sn-glycerol <=> UDP + Monoglucosyl-1,2 diisotetradecanoylglycerol (rxn10285; conditional)
  requires: diglucosyldiacylglycerol synthase (LTA membrane anchor synthesis)
UDP-glucose + Monoglucosyl-1,2 diisotetradecanoylglycerol <=> UDP + Diglucosyl-1,2 diisotetradecanoylglycerol (rxn10276; conditional)
  requires: diglucosyldiacylglycerol synthase (LTA membrane anchor synthesis)
UDP-glucose + 1,2-Diisopentadecanoyl-sn-glycerol <=> UDP + Monoglucosyl-1,2 diisopentadecanoylglycerol (rxn10286; conditional)
  requires: diglucosyldiacylglycerol synthase (LTA membrane anchor synthesis)
UDP-glucose + Monoglucosyl-1,2 diisopentadecanoylglycerol <=> UDP + Diglucosyl-1,2 diisopentadecanoylglycerol (rxn10277; conditional)
  requires: diglucosyldiacylglycerol synthase (LTA membrane anchor synthesis)
UDP-glucose + 1,2-Dianteisopentadecanoyl-sn-glycerol <=> UDP + Monoglucosyl-1,2 dianteisopentadecanoylglycerol (rxn10287; conditional)
  requires: diglucosyldiacylglycerol synthase (LTA membrane anchor synthesis)
UDP-glucose + Monoglucosyl-1,2 dianteisopentadecanoylglycerol <=> UDP + Diglucosyl-1,2 dianteisopentadecanoylglycerol (rxn10278; conditional)
  requires: diglucosyldiacylglycerol synthase (LTA membrane anchor synthesis)
UDP-glucose + 1,2-Diisohexadecanoyl-sn-glycerol <=> UDP + Monoglucosyl-1,2 diisohexadecanoylglycerol (rxn10288; conditional)
  requires: diglucosyldiacylglycerol synthase (LTA membrane anchor synthesis)
UDP-glucose + Monoglucosyl-1,2 diisohexadecanoylglycerol <=> UDP + Diglucosyl-1,2 diisohexadecanoylglycerol (rxn10279; conditional)
  requires: diglucosyldiacylglycerol synthase (LTA membrane anchor synthesis)
24 UDP-glucose + Palmitoyllipoteichoic acid (n=24), linked, unsubstituted <=> 24 UDP + Palmitoyllipoteichoic acid (n=24), linked, glucose substituted (rxn10298; conditional)
  requires: Poly(glycerol-phosphate) alpha-glucosyltransferase (EC 2.4.1.52) OR Poly(glycerol-phosphate) alpha-glucosyltransferase GftA (EC 2.4.1.52)
24 UDP-glucose + Myristoyllipoteichoic acid (n=24), linked, unsubstituted <=> 24 UDP + Myristoyllipoteichoic acid (n=24), linked, glucose substituted (rxn10299; conditional)
  requires: Poly(glycerol-phosphate) alpha-glucosyltransferase (EC 2.4.1.52) OR (Poly(glycerol-phosphate) alpha-glucosyltransferase GftA (EC 2.4.1.52) AND Probable poly(Glycerol-phosphate) alpha-glucosyltransferase (EC 2.4.1.52))
24 UDP-glucose + Stearoyllipoteichoic acid (n=24), linked, unsubstituted <=> 24 UDP + Stearoyllipoteichoic acid (n=24), linked, glucose substituted (rxn10300; conditional)
  requires: Poly(glycerol-phosphate) alpha-glucosyltransferase (EC 2.4.1.52) OR (Poly(glycerol-phosphate) alpha-glucosyltransferase GftA (EC 2.4.1.52) AND Probable poly(Glycerol-phosphate) alpha-glucosyltransferase (EC 2.4.1.52))
24 UDP-glucose + Isoheptadecanoyllipoteichoic acid (n=24), linked, unsubstituted <=> 24 UDP + Isoheptadecanoyllipoteichoic acid (n=24), linked, glucose substituted (rxn10301; conditional)
24 UDP-glucose + Anteisoheptadecanoyllipoteichoic acid (n=24), linked, unsubstituted <=> 24 UDP + Anteisoheptadecanoyllipoteichoic acid (n=24), linked, glucose substituted (rxn10302; conditional)
24 UDP-glucose + Isotetradecanoyllipoteichoic acid (n=24), linked, unsubstituted <=> 24 UDP + Isotetradecanoyllipoteichoic acid (n=24), linked, glucose substituted (rxn10303; conditional)
  requires: Poly(glycerol-phosphate) alpha-glucosyltransferase (EC 2.4.1.52) OR (Poly(glycerol-phosphate) alpha-glucosyltransferase GftA (EC 2.4.1.52) AND Probable poly(Glycerol-phosphate) alpha-glucosyltransferase (EC 2.4.1.52))
24 UDP-glucose + Isopentadecanoyllipoteichoic acid (n=24), linked, unsubstituted <=> 24 UDP + Isopentadecanoyllipoteichoic acid (n=24), linked, glucose substituted (rxn10304; conditional)
24 UDP-glucose + Anteisopentadecanoyllipoteichoic acid (n=24), linked, unsubstituted <=> 24 UDP + Anteisopentadecanoyllipoteichoic acid (n=24), linked, glucose substituted (rxn10305; conditional)
24 UDP-glucose + Isohexadecanoyllipoteichoic acid (n=24), linked, unsubstituted <=> 24 UDP + Isohexadecanoyllipoteichoic acid (n=24), linked, glucose substituted (rxn10306; conditional)
  requires: Poly(glycerol-phosphate) alpha-glucosyltransferase (EC 2.4.1.52) OR (Poly(glycerol-phosphate) alpha-glucosyltransferase GftA (EC 2.4.1.52) AND Probable poly(Glycerol-phosphate) alpha-glucosyltransferase (EC 2.4.1.52))
24 ATP + 24 D-Alanine + Palmitoyllipoteichoic acid (n=24), linked, unsubstituted => 24 PPi + 24 AMP + 48 H+ + Palmitoyllipoteichoic acid (n=24), linked, D-alanine substituted (rxn10316; conditional)
  requires: Poly(glycerophosphate chain) D-alanine transfer protein DltD
24 ATP + 24 D-Alanine + Myristoyllipoteichoic acid (n=24), linked, unsubstituted => 24 PPi + 24 AMP + 50 H+ + Myristoyllipoteichoic acid (n=24), linked, D-alanine substituted (rxn10317; conditional)
  requires: Poly(glycerophosphate chain) D-alanine transfer protein DltD
24 ATP + 24 D-Alanine + Stearoyllipoteichoic acid (n=24), linked, unsubstituted => 24 PPi + 24 AMP + 48 H+ + Stearoyllipoteichoic acid (n=24), linked, D-alanine substituted (rxn10318; conditional)
  requires: Poly(glycerophosphate chain) D-alanine transfer protein DltD
24 ATP + 24 D-Alanine + Isoheptadecanoyllipoteichoic acid (n=24), linked, unsubstituted => 24 PPi + 24 AMP + 48 H+ + Isoheptadecanoyllipoteichoic acid (n=24), linked, D-alanine substituted (rxn10319; conditional)
  requires: Poly(glycerophosphate chain) D-alanine transfer protein DltD
24 ATP + 24 D-Alanine + Anteisoheptadecanoyllipoteichoic acid (n=24), linked, unsubstituted => 24 PPi + 24 AMP + 48 H+ + Anteisoheptadecanoyllipoteichoic acid (n=24), linked, D-alanine substituted (rxn10320; conditional)
  requires: Poly(glycerophosphate chain) D-alanine transfer protein DltD
24 ATP + 24 D-Alanine + Isotetradecanoyllipoteichoic acid (n=24), linked, unsubstituted => 24 PPi + 24 AMP + 48 H+ + Isotetradecanoyllipoteichoic acid (n=24), linked, D-alanine substituted (rxn10321; conditional)
  requires: Poly(glycerophosphate chain) D-alanine transfer protein DltD
24 ATP + 24 D-Alanine + Isopentadecanoyllipoteichoic acid (n=24), linked, unsubstituted => 24 PPi + 24 AMP + 48 H+ + Isopentadecanoyllipoteichoic acid (n=24), linked, D-alanine substituted (rxn10322; conditional)
  requires: Poly(glycerophosphate chain) D-alanine transfer protein DltD
24 ATP + 24 D-Alanine + Anteisopentadecanoyllipoteichoic acid (n=24), linked, unsubstituted => 24 PPi + 24 AMP + 47 H+ + Anteisopentadecanoyllipoteichoic acid (n=24), linked, D-alanine substituted (rxn10323; conditional)
  requires: Poly(glycerophosphate chain) D-alanine transfer protein DltD
24 ATP + 24 D-Alanine + Isohexadecanoyllipoteichoic acid (n=24), linked, unsubstituted => 24 PPi + 24 AMP + 48 H+ + Isohexadecanoyllipoteichoic acid (n=24), linked, D-alanine substituted (rxn10324; conditional)
  requires: Poly(glycerophosphate chain) D-alanine transfer protein DltD
H+ [extracellular] + Glucuronate [extracellular] <=> H+ [cytosol] + Glucuronate [cytosol] (rxn05574; conditional)
  requires: Hexuronate transporter
H+ [extracellular] + D-Galacturonate [extracellular] <=> H+ [cytosol] + D-Galacturonate [cytosol] (rxn05673; conditional)
  requires: Hexuronate transporter

The pathway above is Cell Wall and Capsule.